# mycolipenoyl-CoA---2-(long-chain-fatty acyl)-trehalose mycolipenoyltransferase / long-chain-acyl-CoA---trehalose acyltransferase
KEGG ortholog K23156
Symbol: papA3
EC: 2.3.1.278, 2.3.1.279

[Reactions catalysed]
* Long-chain acyl-CoA + alpha,alpha-Trehalose <=> 2-(Long-chain-fatty acyl)-trehalose + CoA (R12287)
* Mycolipenoyl-CoA + 2-(Long-chain-fatty acyl)-trehalose <=> 2-(Long-chain-fatty acyl)-3-mycolipenoyl-trehalose + CoA (R12288)

[Functional classification]
* KEGG Orthology (KO) > Not Included in Pathway or Brite > Unclassified: metabolism > Enzymes with EC numbers
* Enzymes > 2. Transferases > 2.3  Acyltransferases > 2.3.1  Transferring groups other than aminoacyl groups > 2.3.1.278  mycolipenoyl-CoA---2-(long-chain-fatty acyl)-trehalose mycolipenoyltransferase
* Enzymes > 2. Transferases > 2.3  Acyltransferases > 2.3.1  Transferring groups other than aminoacyl groups > 2.3.1.279  long-chain-acyl-CoA---trehalose acyltransferase

[Genes in model organisms]
* Mycobacterium tuberculosis H37Rv: papA3

[Cross-references]
* COG: COG1020

[References]
* Hatzios SK et al. PapA3 is an acyltransferase required for polyacyltrehalose biosynthesis in Mycobacterium tuberculosis. J Biol Chem 284:12745-51 (2009) PMID:19276083
